FadR regulon
Shewanella halifaxensis HAW-EB4, RegPrecise 3

Biological process: Fatty acid degradation
Effector: Palmitoyl-CoA; Oleoyl-CoA
Regulator family: GntR/Others
Regulator locus tag: Shal_1842
Regulog: FadR - Shewanellaceae
Regulator type: Transcription factor
Regulation mode: repressor (activator)
Size: 7 genes in 6 operons
Method: comparative genomics reconstruction; positions are relative to the first gene's start codon

Regulated operons:
Operon SO4716
  Site: AACTGGACTGACCTGTT at -107 (score 4.9)
  SO4716 (Shal_0152): Acetyltransferase, GNAT family
Operon fadI-fadJ
  Site: TAATGGTCAGACCTGTT at -97 (score 5.2)
  fadI (Shal_2671): FadI component of anaerobic fatty acid oxidation complex
  fadJ (Shal_2670): FadJ component of anaerobic fatty acid oxidation complex
Operon fadL
  Site: TTCTGGTCGGAGTTGTT at -39 (score 4.5)
  fadL (Shal_2681): Long-chain fatty acid transport protein
Operon SO0572
  Site: GTCTGGACAGACCACTT at -35 (score 4)
  SO0572 (Shal_3794): Enoyl-CoA hydratase (EC 4.2.1.17)
Operon fadR
  Site: CTCTGGTATGATCTGTA at -52 (score 3.5)
  fadR (Shal_1842): Transcriptional regulator for fatty acid degradation FadR, GntR family
Operon fadE
  Site: CACAGGTCTGACCACAC at -92 (score 4.1)
  fadE (Shal_1890): Acyl-CoA dehydrogenase, short-chain specific (EC 1.3.99.2)
